Ligand: dapolsertib
Type: synthetic organic

Targets:
- Pim-1 proto-oncogene, serine/threonine kinase [PIM1] (inhibitor, inhibition; human)
- Pim-2 proto-oncogene, serine/threonine kinase [PIM2] (inhibitor, inhibition; human)
- Pim-3 proto-oncogene, serine/threonine kinase [PIM3] (inhibitor, inhibition; human)